MNXR99794: reaction in the MetaNetX namespace

Reaction: 3 UDP + L3n3m2masn = 3 UDP-alpha-D-galactose + ((N-acetyl-D-glucosaminyl)3-(alpha-D-mannosyl)2-beta-D-mannosyl-diacetylchitobiosyl)-L-asparagine (protein)
Not balanced or not checked.
Compounds:
- UDP (MNXM1102128; chebi:58223), C9H11N2O12P2, charge -3, SMILES O=C1C=CN([C@@H]2O[C@H](COP(=O)([O-])OP(=O)([O-])[O-])[C@@H](O)[C@H]2O)C(=O)N1
- L3n3m2masn (MNXM163839; biggM:l3n3m2masn)
- UDP-alpha-D-galactose (MNXM1104754; chebi:66914), C15H22N2O17P2, charge -2, SMILES O=C1C=CN([C@@H]2O[C@H](COP(=O)([O-])OP(=O)([O-])O[C@H]3O[C@H](CO)[C@H](O)[C@H](O)[C@H]3O)[C@@H](O)[C@H]2O)C(=O)N1
- ((N-acetyl-D-glucosaminyl)3-(alpha-D-mannosyl)2-beta-D-mannosyl-diacetylchitobiosyl)-L-asparagine (protein) (MNXM9347; biggM:n3m2masn)

The same reaction in each source database:
- BiGG G14N2g: 3 H+ + 3 UDP C9H11N2O12P2 + L3n3m2masn[g] = 3 UDPgalactose + ((N-acetyl-D-glucosaminyl)3-(alpha-D-mannosyl)2-beta-D-mannosyl-diacetylchitobiosyl)-L-asparagine (protein)
